Myeloperoxidase (gene MPO, UniProt P05164, HMDBP00282, locus 17q23.1); also called 84 kDa myeloperoxidase, 89 kDa myeloperoxidase, MPO, Myeloperoxidase heavy chain, Myeloperoxidase light chain

Organism: Homo sapiens
EC: 1.11.2.2
Location: Lysosome
General function: Involved in peroxidase activity
Specific function: Part of the host defense system of polymorphonuclear leukocytes. It is responsible for microbicidal activity against a wide range of organisms. In the stimulated PMN, MPO catalyzes the production of hypohalous acids, primarily hypochlorous acid in physiologic situations, and other toxic intermediates that greatly enhance PMN microbicidal activity.
Domains: An_peroxidase (PF03098)

Pathways:
Etoposide Action Pathway (SMP00442); Etoposide Metabolism Pathway (SMP00601); Phagosome (map04145); Teniposide Action Pathway (SMP00443); Teniposide Metabolism Pathway (SMP00602); Transcriptional misregulation in cancer (map05202)

Associated metabolites:
Calcium; Heme; Fe2+; Carnosine (PMID 8529024); Hydrogen peroxide; Melatonin (PMID 15636586, 18237195); Hypothiocyanite; Octreotide (PMID 10929949, 11020872); 7-Hydroxyticlopidine (PMID 19515014); Aminosalicylic Acid (PMID 2563347, 16614956); Mesalazine (PMID 17503181); Nabumetone (PMID 10503773); Cisplatin (PMID 19818462, 14745844); Cefdinir (PMID 8133056); Propylthiouracil (PMID 2159305, 6096612, 17070108, 2837228); L-Carnitine (PMID 16130180); Cefaclor (PMID 11675909); Heparin (PMID 19049846); Calcipotriol (PMID 12928540); Ethyl carbamate (PMID 8941558); L-Phenylalanine; Formaldehyde; Methanol; Water; 4-Coumaryl alcohol; 2-Phenylacetamide; Hydrochloric acid; Hydrogen Ion

Gene Ontology:
Biological process: aging; response to lipopolysaccharide; negative regulation of apoptotic process; response to mechanical stimulus; removal of superoxide radicals; hydrogen peroxide catabolic process; response to food; low-density lipoprotein particle remodeling; defense response; defense response to fungus; hypochlorous acid biosynthetic process; negative regulation of growth of symbiont in host; respiratory burst involved in defense response; response to yeast
Cellular component: mitochondrion; nucleus; lysosome; extracellular space; secretory granule
Function: ion binding; cation binding; metal ion binding; binding; transition metal ion binding; iron ion binding; antioxidant activity; heme binding; peroxidase activity
Molecular function: metal ion binding; heparin binding; chromatin binding; heme binding; peroxidase activity
Process: metabolic process; physiological process; metabolism; oxidation reduction; cellular metabolism; response to stimulus; response to stress; response to oxidative stress; oxygen and reactive oxygen species metabolism

References:
PMID 19159218, PMID 15489334, PMID 16959974, PMID 16335952, PMID 3654979, PMID 16740002, PMID 3029127, PMID 2444596, PMID 3031585, PMID 2903767, PMID 2552418, PMID 8383257, PMID 2154223, PMID 1334087, PMID 8390465, PMID 2884926, PMID 10766826, PMID 7840679, PMID 11705390, PMID 8142659, PMID 7904599, PMID 8621627, PMID 9637725, PMID 9354683, PMID 12477932